glycine biosynthesis I (MetaCyc pathway; reactions matched in BKMS-react)

1. 5,10-methylenetetrahydrofolate + glycine + H2O = tetrahydrofolate + L-serine
   enzyme: glycine hydroxymethyltransferase (EC 2.1.2.1) [Homo sapiens SHMT1, SHMT2; Mus musculus Shmt1, Shmt2; Saccharomyces cerevisiae S288C SHM2, SHM1; Escherichia coli K-12 glyA; Arabidopsis thaliana SHM4, SHM5, SHM6, SHM7, SHM1, SHM2, SHM3; Bacillus subtilis subsp. subtilis str. 168 glyA]
   note: natural substrates
   ids: KEGG R00945; MetaCyc GLYOHMETRANS-RXN; SABIO-RK 95; BRENDA BR40573
Gene names in square brackets are Swiss-Prot proteins with that EC number.